A drug

Properties:
* Formula: C43H67FN2O4S
* Exact mass: 726.4806
* Mol weight: 727.07

Efficacy:
* Antiviral, Maturation inhibitor

Targets:
* HIV gag

Pathways of the targets:
* Viral genome structure (ko03230)
* Viral life cycle - HIV-1 (ko03250)
* Virion - Human immunodeficiency virus (ko03260)

Name of this drug: Fipravirimat (USAN/INN)
KEGG drug D12523

Classification:
* Antimicrobials > Antivirals > Virus maturation inhibitor > HIV maturation inhibitor

Comment:
* Treatment of human immunodeficiency virus (HIV) infection
* Chemical structure group: DG03256

Cross-references:
* CAS: 1818867-24-1
* PubChem: 497620936
